SMARCC1
Type: protein
Organism: Homo sapiens
Identifier: Q92922
Protein name: SWI/SNF complex subunit SMARCC1

Curated causal relations that act on it:
SMARCA2 (SWI/SNF-related matrix-associated actin-dependent regulator of chromatin subfamily A member 2) up-regulates SMARCC1 by binding.
  Evidence (PMID 10078207; Homo sapiens): The remodeling activity of brg1 and hbrm is stimulated by baf170/baf155 and is further stimulated when ini1 is added.

SMARCA4 (SWI/SNF-related matrix-associated actin-dependent regulator of chromatin subfamily A member 4) up-regulates SMARCC1 by binding.
  Evidence (PMID 10078207; Homo sapiens): The remodeling activity of brg1 and hbrm is stimulated by baf170/baf155 and is further stimulated when ini1 is added.

CARM1 (Histone-arginine methyltransferase CARM1) up-regulates the activity of SMARCC1 by methylation at Arg1064 (PGNILGPrVPLTAPN).
  Evidence (PMID 24434208; Homo sapiens, HEK-293 cell, breast cancer cell line): CARM1-mediated BAF155 methylation affects gene expression by directing methylated BAF155 to unique chromatin regions (e.g., c-Myc pathway genes). Collectively, our studies uncover a mechanism by which BAF155 acquires tumorigenic functions via arginine methylation.